A KEGG ortholog group

Diseases
  Spermatogenic failure (H01282)

Functional classification
  KEGG Orthology (KO) > Brite Hierarchies > Protein families: signaling and cellular processes > Domain-containing proteins not elsewhere classified
  Domain-containing proteins not elsewhere classified > Other domain-containing proteins > Armadillo repeat domain-containing proteins

The ortholog described above: armadillo repeat-containing protein 12
KEGG ortholog K24168
Symbol: ARMC12

Genes in model organisms
  Homo sapiens (human): ARMC12
  Mus musculus (house mouse): Armc12
  Rattus norvegicus (rat): Armc12

References
  Li D et al. Armadillo repeat containing 12 promotes neuroblastoma progression through interaction with retinoblastoma binding protein 4. Nat Commun 9:2829 (2018) PMID:30026490
